Organism: Homo sapiens
Type: enzyme
EC: 3.1.3.16, 3.1.3.48
Location: Cytoplasmic
General function: Involved in phosphatase activity
Domains: DSPc (PF00782)

Reactions
Protein tyrosine phosphate + Water = protein tyrosine + Phosphate (experimental data)
A phosphoprotein + Water = a protein + Phosphate (experimental data)

Associated metabolites
Phosphate; Water

Gene Ontology
Biological process: peptidyl-tyrosine dephosphorylation
Function: phosphatase activity; phosphoric ester hydrolase activity; hydrolase activity; phosphoprotein phosphatase activity; protein tyrosine/serine/threonine phosphatase activity; catalytic activity; hydrolase activity, acting on ester bonds
Molecular function: protein tyrosine phosphatase activity; protein tyrosine/serine/threonine phosphatase activity
Process: dephosphorylation; phosphate metabolic process; phosphorus metabolic process; cellular metabolic process; protein amino acid dephosphorylation; metabolic process

References
PMID 15489334

Protein: Dual specificity phosphatase 28 (gene DUSP28, UniProt Q4G0W2, HMDBP08909, locus 2q37.3)